Organism: Mus musculus
Source: CORUM 5.0

Subunits:
1. Rtn1
2. Zfyve27

Complex: Rtn1-Zfyve27 complex